Ortholog: kelch domain-containing protein 1
KEGG ortholog K25810
Symbol: KLHDC1

## Functional classification
* KEGG Orthology (KO) > Brite Hierarchies > Protein families: genetic information processing > Ubiquitin system
* Ubiquitin system > Ubiquitin ligases (E3) > Multi subunit type E3 > Cul5 complex > Target recognizing subunit

## Genes in model organisms
* Homo sapiens (human): KLHDC1
* Mus musculus (house mouse): Klhdc1
* Rattus norvegicus (rat): Klhdc1

## Cross-references
* GO: 1990756

## References
* Okumura F et al. Cul5-type Ubiquitin Ligase KLHDC1 Contributes to the Elimination of Truncated SELENOS Produced by Failed UGA/Sec Decoding. iScience 23:100970 (2020) PMID:32200094
